Reaction: NAD+ + Hexadecanoyl-[acp] <-> NADH + H+ + trans-Hexadec-2-enoyl-[acp] (SABIO-RK)
Pathways: Fatty acid biosynthesis; Fatty acid metabolism; Metabolic pathways
KEGG Reaction: R04969

Spinacia oleracea: enoyl-[acyl-carrier-protein] reductase (NADH) (EC 1.3.1.9). Source: Purification and characterizations of beta-Ketoacyl-[acyl-carrier-protein] reductase, beta-hydroxyacyl-[acyl-carrier-protein] dehydrase, and enoyl-[acyl-carrier-protein] reductase from Spinacia oleracea leaves (PMID 6756317).
  NADH + H+ + trans-Hexadec-2-enoyl-[acp] => Hexadecanoyl-[acp] + NAD+; tissue leaf; 25 °C; concentration(trans-Hexadec-2-enoyl-[acp]) 0 to 1.5e-05 M, concentration(NADH) 0.0002 M, Vmax 0.0006433 mol s^-1 g^-1, concentration(unknown compound) 0.00025 mg/ml, Km(trans-Hexadec-2-enoyl-[acp]) 7.1e-06 M